Organism: Gallus gallus (Chicken)

Sub-pathway: UDP-alpha-D-glucuronate from UDP-alpha-D-glucose
Step 1 of 1: UDP-glucose 6-dehydrogenase, gene UGDH, UniProt Q5F3T9, EC 1.1.1.22
  UDP-alpha-D-glucose + 2 NAD(+) + H2O = UDP-alpha-D-glucuronate + 2 NADH + 3 H(+) [RHEA:23596]
  Regulation: UDP-alpha-D-xylose (UDX) acts as a feedback inhibitor. It binds at the same site as the substrate, but functions as allosteric inhibitor by triggering a conformation change that disrupts the active hexameric ring structure and gives rise to an inactive, horseshoe-shaped hexamer.
  Evidence for the pathway: by similarity

Pathway: UDP-alpha-D-glucuronate biosynthesis (nucleotide-sugar biosynthesis) in Gallus gallus (Chicken).
